RHEA:76591: N,N-dimethylglycine(out) + Na(+)(out) = N,N-dimethylglycine(in) + Na(+)(in)

Left side:
- N,N-dimethylglycine [N,N-dimethylglycine zwitterion] (outside): CHEBI:58251; formula C4H9NO2, charge 0; SMILES C[NH+](C)CC(=O)[O-]
- Na(+) [sodium(1+)] (outside): CHEBI:29101; formula Na, charge 1; SMILES [Na+]
Right side:
- N,N-dimethylglycine [N,N-dimethylglycine zwitterion] (inside): CHEBI:58251; formula C4H9NO2, charge 0; SMILES C[NH+](C)CC(=O)[O-]
- Na(+) [sodium(1+)] (inside): CHEBI:29101; formula Na, charge 1; SMILES [Na+]
Reaction SMILES (left to right): C[NH+](C)CC(=O)[O-].[Na+]>>C[NH+](C)CC(=O)[O-].[Na+]
Status: approved, transport across a membrane, chemically balanced.

Enzymes curated in Swiss-Prot (3 proteins, 3 organisms):
- Homo sapiens (Human): SLC22A5, Organic cation/carnitine transporter 2 (O76082; experimental; PMID:33124720)
- Mus musculus (Mouse): Slc22a5, Organic cation/carnitine transporter 2 (Q9Z0E8; by similarity)
- Rattus norvegicus (Rat): Slc22a5, Organic cation/carnitine transporter 2 (O70594; by similarity)

Literature: PMID:33124720
